Gsdma3 regulates hair follicle differentiation via Wnt5a-mediated non-canonical Wnt signaling pathway
Gsdma3 regulates hair follicle differentiation via Wnt5a-mediated non-canonical Wnt signaling pathway. Long He, et al. Oncotarget. 2017 Nov 21;8(59):100269-100279. PMC5725018, F6

Normal expression of Gsdma3 results in a proper hair follicle differentiation. In Gsdma3-mutant mice, loss of function of Gsdma3 leads to decreased Wnt5a expression in epithelia of the hair follicle. Decreased Wnt5a in epithelia causes up-regulated canonical Wnt signaling pathway, leading to a disrupted homeostasis of the DP, which results in an aberrant epithelial differentiation. Whereas overexpression of Wnt5a results in decreased expression of canonical Wnt signaling pathway genes, which also leads to a disrupted homeostasis of the DP, in turn causing an aberrant epithelial differentiation. Colorful depicts represent the heterogeneity in TACs. BM, basement membrane; DP, dermal papilla; LPC, lower proximal cup; HS, hair shaft; IRS, inner root sheath; Cp, companion layer; TACs, transient amplifying cells.

Automatic matches of the figure's words to Homo sapiens gene names (unchecked): WNT5A, CTNNB1, LEF1
